Pathway: pentose and glucuronate interconversion
Organism: Streptococcus agalactiae serotype V (strain ATCC BAA-611 / 2603 V/R)

Class: Carbohydrate metabolism

Member: Uronate isomerase, gene uxaC (SAG0701), UniProt Q8E0M9, EC 5.3.1.12
  D-glucuronate = D-fructuronate [RHEA:13049]
  aldehydo-D-galacturonate = keto-D-tagaturonate [RHEA:27702]
  Evidence for the pathway: by sequence model
Member: Mannonate dehydratase, gene uxuA (SAG0702), UniProt Q8E0M8, EC 4.2.1.8
  D-mannonate = 2-dehydro-3-deoxy-D-gluconate + H2O [RHEA:20097]
  Cofactors: Fe(2+), Mn(2+)
  Evidence for the pathway: by sequence model
